RHEA:67312: (5Z)-5-(2-methylpropylidene)-3-[(2E,6R,8E,10E,12E)-6,8,10,12-tetramethyltetradeca-2,8,10,12-tetraenoyl]-2,5-dihydro-1H-pyrrol-2-one = myceliothermophin E

Left side:
- (5Z)-5-(2-methylpropylidene)-3-[(2E,6R,8E,10E,12E)-6,8,10,12-tetramethyltetradeca-2,8,10,12-tetraenoyl]-2,5-dihydro-1H-pyrrol-2-one: CHEBI:169932; formula C26H37NO2, charge 0; SMILES C/C=C(C)/C=C(C)/C=C(\C)C[C@H](C)CC/C=C/C(=O)C1=C/C(=C/C(C)C)NC1=O
Right side:
- myceliothermophin E: CHEBI:167709; formula C26H37NO2, charge 0; SMILES C/C=C(\C)[C@@H]1C(C)=C[C@]2(C)C[C@H](C)CC[C@H]2[C@@H]1C(=O)C1=C/C(=C/C(C)C)NC1=O
Reaction SMILES (left to right): C/C=C(C)/C=C(C)/C=C(\C)C[C@H](C)CC/C=C/C(=O)C1=C/C(=C/C(C)C)NC1=O>>[H][C@@]12CC[C@@H](C)C[C@@]1(C)/C=C(/C)[C@@H](/C(C)=C/C)[C@H]2C(=O)C1=C/C(=C/C(C)C)NC1=O
Status: approved, chemically balanced.

Enzymes curated in Swiss-Prot (1 proteins, 1 organisms):
- Thermothelomyces thermophilus (strain ATCC 42464 / BCRC 31852 / DSM 1799) (Sporotrichum thermophile): mycB, Diels-Alderase mycB (G2Q9A6; physiological direction left-to-right; experimental; PMID:27960349)

Literature: PMID:27960349
